Epiblast
Organism: Homo sapiens
Source: PanglaoDB, germ layer

Members (85):
A7KBS4, ABCG2, ALPP, ANO6, BCL3, BNIP3, CD24, CD59, CD9, CDH1, CDK8, CRIPTO, CTNNB1, DNMT3B, DPPA2, DPPA3, DPPA4, DPPA5, EPCAM, ESRRB, FBXO15, FOXD3, FUT4, FZD1, GAL, GDF3, GJB1, GJB4, GJC1, HES1, HHEX, HMGA2, HOXB5, IL6ST, ITGA4, ITGA6, ITGB1, KCNIP3, KHDC3L, KIT, KITLG, KLF4, L1TD1, LEF1, LIFR, LMNA, MYC, NACC1, NANOG, NR6A1
PCGF2, PECAM1, PITX2, PIWIL1, PIWIL2, PIWIL4, PML, PODXL, POU5F1, PRDM5, PROM1, PUM2, Q9CQS7, SALL4, SLC46A2, SMAD1, SMAD2, SMAD3, SMAD4, SMAD5, SMAD9, SOX15, SOX2, STAT3, SUMO2, TAF8, TEX19, THY1, TRIM28, TRIM6, UTF1, ZFP42, ZFX, ZIC1, ZSCAN10